Tnfsf8 (MGI:MGI:88328)
Organism: Mus musculus
Type: Gene Ontology causal activity model

Annotated activities:
- Tnfsf8 acts causally upstream of or within CD8-positive, alpha-beta T cell differentiation [mutant phenotype: PMID 16177108]
- Tnfsf8 acts causally upstream of or within defense response to Gram-positive bacterium [mutant phenotype: PMID 16177108]
- Tnfsf8 acts causally upstream of or within positive regulation of transcription by RNA polymerase II [mutant phenotype: PMID 16177108]